Subunit: TYRO3
Organism: Homo sapiens

Complexes listed under this subunit:
- TYRO3 x2 [PDB; PDB:1rhf]